Organism: Mus musculus

Receptors in cell-cell communication lists:
- Cd40 (Tumor necrosis factor receptor superfamily member 5): listed by CellTalkDB; PMID 20614026

Ligand: Htra2
Protein name: Serine protease HTRA2, mitochondrial